Candidate Homo sapiens genes, from OCR of the figure and alias matching: UNG, TDG, OGG1, NEIL1, MBD4, MPG, NEIL2, NEIL3, POLB, FEN1, XRCC1, LIG1

Caption: The base excision repair (BER) pathway. Monofunctional DNA glycosylases (UNG, SMUG1, TDG, MPG, MBD4) excise the damaged base leaving an abasic site (AP site) in DNA. Subsequently, the DNA backbone is incised 5′ to the AP site by AP-endonuclease 1 (APE1), which directly generates a strand break with 3′-hydroxyl (3′-OH) group and a 5′-deoxyribose-5-phosphate (5′-dRP) end. Bi-functional DNA glycosylases (NEIL1/2/3, OGG1, NTH1, MYH) utilise an amino group of the enzyme rather than a water molecule as a nucleophile to cleave the N-glycosidic bond. Resolution of the resulting Schiff-base intermediate in a β-elimination reaction leads to incision of the DNA backbone 3′ to the AP site. This is referred to as the AP lyase activity and results in a single strand break with 3′-phospho-α,β-unsaturated aldehyde (3′-PUA) and 5′-phosphate (5′-P) ends. APE1 generates 3′-OH termini using its 3′-phosphodiesterase activity. NEIL1 and NEIL2 utilise a β,δ-elimination reaction with removal of the deoxyribose residue and generation of 3′-phosphate termini. The 3′-phosphate may be removed by polynucleotide kinase (PNK) in an APE1-independent BER sub-pathway. BER proceeds further via two alternative sub-pathways: short-patch (SP) repair, which involves replacement of one nucleotide, or long-patch (LP) repair, which involves replacement of several nucleotides (at least two, and often 6–13 nucleotides). In SP-BER, DNA polymerase β (Pol β) inserts a new nucleotide and removes the 5′-dRP moity using an intrinsic lyase activity, before the nick is sealed by XRCC1 and DNA ligase III (LigIII). If, however, modification of the 5′-end is modified in some way that prevents its excision by Pol β, BER will be funnelled into the LP-BER pathway, which utilises DNA replication factors and synthesises a longer stretch of DNA (2–13 nucleotide-long repair patches have been reported). The 5′-terminal moiety is then removed as part of an oligonucleotide by Flap endonuclease (FEN1). The resulting nick is sealed by DNA ligase I (LigI)
Paper: Regulatory mechanisms of RNA function: emerging roles of DNA repair enzymes. Laure Jobert, et al. Cell Mol Life Sci. 2014;71(13):2451-2465. PMC4055861, F2
Pathway figure: Base excision repair (BER) pathway
